# 3-Ketoglutaryl-[acp] methyl ester
KEGG compound C20372
Also called: 3-Ketoglutaryl-[acyl-carrier protein] methyl ester

Properties:
  Formula: C6H7O4SR

Reactions:
  Malonyl-[acp] methyl ester + Malonyl-[acyl-carrier protein] <=> 3-Ketoglutaryl-[acp] methyl ester + CO2 + Acyl-carrier protein (R10115, EC 2.3.1.179, 2.3.1.41)
  3-Ketoglutaryl-[acp] methyl ester + NADPH + H+ <=> 3-Hydroxyglutaryl-[acp] methyl ester + NADP+ (R10116, EC 1.1.1.100)

Pathways:
  Biotin metabolism (map00780)
  Metabolic pathways (map01100)
  Biosynthesis of cofactors (map01240)

Modules:
  Pimeloyl-ACP biosynthesis, BioC-BioH pathway, malonyl-ACP => pimeloyl-ACP (M00572)

Cross-references:
  PubChem: 163312110
